Pathway figure: Neonatal Fc receptors for IgG drive CD8+ T cell-mediated anti-cancer immunosurveillance at tolerogenic mucosal sites
Paper: Neonatal Fc receptors for IgG drive CD8+ T cell-mediated anti-cancer immunosurveillance at tolerogenic mucosal sites. Kristi Baker, et al. Oncoimmunology. 2014;3:e27844. PMC4203632, F1
Text mining of the figure suggests these Homo sapiens genes: IL12B, CD8B, CD8A, IL12A, FCGRT

Caption: Figure 1. FcRn-mediated antitumor immunosurveillance relies on the cross-priming of CD8+ T cells in the presence of DC-derived IL-12. Normal intestinal epithelial cells (IEC) undergo neoplastic transformation in response to a variety of cues (1,2). The death of neoplastic cells results in the release of tumor-associated antigens (TAAs), either alone (during necrosis) or as part of apoptotic bodies (during apoptosis) (3). Cross-reactive natural IgGs form immune complexes (ICs) with TAAs or tumor-derived apoptotic bodies (4). These ICs are taken up by tumor-infiltrating dendritic cells (DCs), bind to the neonatal Fc receptor for IgG (FcRn) and are routed to an antigen-processing pathway that culminates in the presentation of tumor-derived epitopes onto MHC class I molecules at the cell surface (5). The interaction of naïve CD8+ T cells with the TAA/MHCI molecules results in the activation of tumor-targeting cytotoxic T cells (6a). The cross-linking of FcRn by ICs also leads to the secretion of interleukin-12 (IL-12) by DCs, which promotes the complete activation of CD8+ T cells (6b). IL-12 also stimulates local plasma cells to secrete additional tumor-reactive IgGs (7). The killing of cancer cells by cytotoxic CD8+ T lymphocytes increases the release of TAAs, thereby creating a positive feedback loop enabling potent FcRn-mediated antitumor immunity (8).
